# A0A0B4J1G6
Organism: Mus musculus

Receptors in cell-cell communication lists:
1. Nectin2 (Nectin-2): listed by OmniPath ligrecextra; PMID 27978489, 1313846, 28515320, 21982860, 24987108, 19815499